ERF4 regulon
Arabidopsis thaliana, ATRM (Arabidopsis Transcriptional Regulatory Map)

Regulator gene: AT3G15210, ethylene responsive element binding factor 4

Repressed targets (5):
- ATHCHIB (AT3G12500), basic chitinase: PMID 16021341
- PDF1.2 (AT5G44420), plant defensin 1.2: PMID 18467450, 20097792, 16183832
- LTI65 (AT5G52300), CAP160 protein: PMID 16021341
- ABI2 (AT5G57050), Protein phosphatase 2C family protein: PMID 16021341
- AT5G66400, Dehydrin family protein: PMID 16021341
